Relations of Homo sapiens PARP12 in Comparative Toxicogenomics Database, through Pathway Commons
Gene-to-gene relations here were derived automatically, often by joining two papers through a shared chemical. They need not mean that one gene acts on the other.

PARP12 has its expression controlled by NOG [PMID 27188386].
PARP12 is affected by (-)-epigallocatechin 3-gallate [PMID 22079256]; 17beta-estradiol [PMID 21185374]; 2,3,7,8-tetrachlorodibenzodioxine [PMID 16704738, 33387578]; 2-palmitoylglycerol [PMID 37199045]; Arsenic [PMID 25304211]; N(alpha)-methyl-L-tryptophan [PMID 31054353]; Resveratrol [PMID 23557933]; aflatoxin B1 [PMID 30157460]; all-trans-retinoic acid [PMID 33167477]; benzo[a]pyrene [PMID 27901495, 30453624]; caffeine [PMID 35688186]; cobalt dichloride [PMID 19320972]; copper(II) sulfate [PMID 19549813]; cyclosporin A [PMID 19770486, 20106945, 25562108, 27989131]; dorsomorphin [PMID 27188386]; doxorubicin [PMID 29803840]; entinostat [PMID 26272509, 27188386]; ethanol [PMID 28986285]; nickel atom [PMID 24768652, 25583101]; ochratoxin A [PMID 30559759]; paracetamol [PMID 21420995, 22230336, 26690555, 33387578]; perfluorononanoic acid [PMID 32588087]; potassium chromate [PMID 22079256]; quercetin [PMID 21632981]; ribonucleotide.
PARP12 is affected by silicon dioxide [PMID 25351596]; sodium arsenite [PMID 25879800, 28589171]; succimer [PMID 26378955]; sunitinib [PMID 31533062]; temozolomide [PMID 31758290]; tunicamycin [PMID 29453283]; valproic acid [PMID 23527032].